Molecular Insulin Actions Are Sexually Dimorphic in Lipid Metabolism
Molecular Insulin Actions Are Sexually Dimorphic in Lipid Metabolism. Rosa Isela Ortiz-Huidobro, et al. Front Endocrinol (Lausanne). 2021;12:690484. PMC8251559, F3

Sexual dimorphism in the insulin signaling pathway. The sex-dependent function of proteins in the insulin signaling pathway involves sex-dependent differences in adipose tissue function and consequently in the development and progression of obesity, dyslipidemia and insulin resistance, signs associated with metabolic diseases such as metabolic syndrome, T2DM, CVDs (, , , , , ). See attached list of abbreviations. Created with BioRender.com.
